Organism: Mycobacterium tuberculosis (strain CDC 1551 / Oshkosh)

Sub-pathway: L-valine from pyruvate
Step 1 of 4: Acetolactate synthase large subunit IlvB1, gene ilvB1 (MT3083), UniProt P9WG40, EC 2.2.1.6
  2 pyruvate + H(+) = (2S)-2-acetolactate + CO2 [RHEA:25249]
  Cofactors: Mg(2+), thiamine diphosphate
Step 1 of 4: Acetolactate synthase large subunit IlvG, gene ilvG (MT1868), UniProt P9WG38, EC 2.2.1.6
  2 pyruvate + H(+) = (2S)-2-acetolactate + CO2 [RHEA:25249]
  Cofactors: Mg(2+), thiamine diphosphate
  Function: Catalyzes the conversion of 2 pyruvate molecules into acetolactate in the first common step of the biosynthetic pathway of the branched-amino acids such as leucine, isoleucine, and valine.
Step 1 of 4: Putative acetolactate synthase small subunit, gene ilvH (MT3082), UniProt P9WKJ2, EC 2.2.1.6
  2 pyruvate + H(+) = (2S)-2-acetolactate + CO2 [RHEA:25249]
  Function: Catalyzes the conversion of 2 pyruvate molecules into acetolactate in the first common step of the biosynthetic pathway of the branched-amino acids such as leucine, isoleucine, and valine.
Step 2 of 4: Ketol-acid reductoisomerase (NADP(+)), gene ilvC (MT3081), UniProt P9WKJ6, EC 1.1.1.86
  (2R)-2,3-dihydroxy-3-methylbutanoate + NADP(+) = (2S)-2-acetolactate + NADPH + H(+) [RHEA:22068]
  (2R,3R)-2,3-dihydroxy-3-methylpentanoate + NADP(+) = (S)-2-ethyl-2-hydroxy-3-oxobutanoate + NADPH + H(+) [RHEA:13493]
  Cofactors: Mg(2+)
  Evidence for the pathway: by sequence model
Step 3 of 4: Dihydroxy-acid dehydratase, gene ilvD (MT0199), UniProt P9WKJ4, EC 4.2.1.9
  (2R)-2,3-dihydroxy-3-methylbutanoate => 3-methyl-2-oxobutanoate + H2O [RHEA:24809]
  (2R,3R)-2,3-dihydroxy-3-methylpentanoate => (S)-3-methyl-2-oxopentanoate + H2O [RHEA:27694]
  Cofactors: [2Fe-2S] cluster, Mg(2+)
  Function: Functions in the biosynthesis of branched-chain amino acids. Catalyzes the dehydration of (2R,3R)-2,3-dihydroxy-3-methylpentanoate (2,3-dihydroxy-3-methylvalerate) into 2-oxo-3-methylpentanoate (2-oxo-3-methylvalerate) and of (2R)-2,3-dihydroxy-3-methylbutanoate (2,3-dihydroxyisovalerate) into 2-oxo-3-methylbutanoate (2-oxoisovalerate), the penultimate precursor to L-isoleucine and L-valine, respectively.
  Evidence for the pathway: by sequence model
Step 4 of 4: Branched-chain-amino-acid aminotransferase, gene ilvE (MT2266), UniProt P9WQ74, EC 2.6.1.42
  L-leucine + 2-oxoglutarate = 4-methyl-2-oxopentanoate + L-glutamate [RHEA:18321]
  L-isoleucine + 2-oxoglutarate = (S)-3-methyl-2-oxopentanoate + L-glutamate [RHEA:24801]
  L-valine + 2-oxoglutarate = 3-methyl-2-oxobutanoate + L-glutamate [RHEA:24813]
  Cofactors: pyridoxal 5'-phosphate
  Function: Catalyzes the reversible transfers of an amino group from glutamate to the alpha-ketoacid of the respective amino acid in the final step in the biosynthesis of branchedchain amino acids.

Pathway: L-valine biosynthesis (amino-acid biosynthesis) in Mycobacterium tuberculosis (strain CDC 1551 / Oshkosh).
